Tryptophan-Kynurenine Pathway in COVID-19-Dependent Musculoskeletal Pathology: A Minireview
Tryptophan-Kynurenine Pathway in COVID-19-Dependent Musculoskeletal Pathology: A Minireview. Sagar Vyavahare, et al. Mediators Inflamm. 2021;2021:2911578. PMC8492288, F2

Overview of effects of SARS-CoV-2 infection on the muscle and bone. The SARS-CoV-2 infection elicits systemic inflammation (Cytokine storm), which activates the tryptophan-kynurenine pathway. Kynurenine is broken down into several downstream metabolites, which further activates AhR signaling, affecting the integrity and structure of the musculoskeletal system. (Figure is created by using http://BioRinder.com.)

Automatic matches of the figure's words to Homo sapiens gene names (unchecked): AHR, TNF, ID1, ID2
